Genomic and functional context of glycerate kinase enzymes in bacteria
Glycerate 2-Kinase of Thermotoga maritima and Genomic Reconstruction of Related Metabolic Pathways  . Chen Yang, et al. J Bacteriol. 2008 Mar;190(5):1773-1782. PMC2258669, F1

Genomic and functional context of glycerate kinase enzymes in bacteria. In all panels, matching colors are used to mark components of distinct pathways related to glycerate metabolism. (A) Examples of chromosomal clusters containing GK-II genes in bacteria. Genes (shown by arrows) from the same metabolic pathway are marked by matching colors. Transcriptional regulators are shown in black. The species with experimentally characterized pathways and enzymes are underlined. The presence of a common regulatory site upstream of the serine degradation genes in T. maritima is shown by black dots. (B) Reconstruction of metabolic pathways involving d-glycerate. Abbreviations for pathway intermediates (in circles and ovals) are given at the top. ENO, enolase. Different metabolic pathways and their respective enzymes are denoted by background color arrows and boxes marked by the same matching colors. (C) Phylogenetic tree of selected GK-II family proteins in bacteria whose biological role was tentatively identified using genome context analysis. Background colors reflect chromosomal clustering of GK-II genes with the genes from the respective metabolic pathways. Clustering of GK-II with the pyk genes is marked by red lines. The branching point of GK-II proteins from eukaryotes and archaea are indicated and colored according to their biological roles reported elsewhere. Abbreviations for taxonomic groups: α, β, γ, and δ denote alpha-, beta-, gamma-, and deltaproteobacteria; Act., Actinobacteria; T/D, Thermus/Deinococcus group.

Text mining of the figure suggests these Homo sapiens genes: HPR, HP, TDH, STUM
